MNXR193835: reaction in the MetaNetX namespace

Reaction: tyrindoxyl (MNXM1132865) + 2 H(+) (MNXM1) + sulfate (MNXM58) = Tyrindoxyl sulfate (MNXM88384) + H2O (WATER)
Mass and charge balanced.
Compounds:
- tyrindoxyl (MNXM1132865; metacycM:CPD-24354), C9H8BrNOS, charge 0, SMILES CSC1=C(O)C2=CC=C(Br)C=C2N1
- H(+) (MNXM1; mnx:PROTON), H, charge 1, SMILES [H+]
- sulfate (MNXM58; chebi:16189), O4S, charge -2, SMILES O=S(=O)([O-])[O-]
- Tyrindoxyl sulfate (MNXM88384; chebi:80916), C9H8BrNO4S2, charge 0, SMILES CSC1=C(OS(=O)(=O)O)C2=CC=C(Br)C=C2N1
- H2O (WATER; mnx:WATER), H2O, charge 0, SMILES [H]O[H]

The same reaction in each source database:
- MetaCyc RXN-22343: tyrindoxyl sulfate + H2O => tyrindoxyl + sulfate + H+
